Pathway: pyridoxine 5'-phosphate biosynthesis
Organism: Rhodopseudomonas palustris (strain HaA2)

Class: Cofactor biosynthesis

Sub-pathway: pyridoxine 5'-phosphate from D-erythrose 4-phosphate
Step 5 of 5: Pyridoxine 5'-phosphate synthase, gene pdxJ (RPB_2609), UniProt Q2IWU8, EC 2.6.99.2
  3-amino-2-oxopropyl phosphate + 1-deoxy-D-xylulose 5-phosphate = pyridoxine 5'-phosphate + phosphate + 2 H2O + H(+) [RHEA:15265]
  Location: Cytoplasm
  Evidence for the pathway: by sequence model
